# protein phosphatase 1 regulatory subunit 36
KEGG ortholog K17575
Symbol: PPP1R36

## Genes in model organisms
- Homo sapiens (human): PPP1R36
- Mus musculus (house mouse): Ppp1r36
- Drosophila melanogaster (fruit fly): CG14689, CG31391, CG31467
